Candidate Homo sapiens genes, from OCR of the figure and alias matching: MYD88, NONO, C2, PDK1, GSK3B, FYN, BAX, TSC2, TSC1, BDNF, CASP9, CASP3, GRIN2B, CA1, AMPH, EPHA4

Caption: Schematic representation of cellular pathways targeted by Rhy and relevant to sleep regulation. Red flat-head lines: Rhy inhibition; Green arrows: Rhy induction; Red round-head lines: Rhy-dependent decrease in expression level; Green round-head lines: Rhy-dependent increase in expression level. Additional interactions between these cellular pathways are not represented but could also be relevant to sleep molecular physiology. For instance, L-VGCC can activate ERK/MAPK [] and are suggested to induce CaMKII, NR2B phosphorylation, and CREB activation [,]. NMDARs may also activate the PI3K/AKT pathway []. In addition, NF-κB and ERK/MAPK pathways were shown to interact with each other [,]. 5-HT: 5-hydroxytryptamine or serotonin; 5-HT2R: serotonin receptor 2; Aβ: amyloid β; Amph: amphetamine; AKT: RAC serine/threonine-protein kinase; ARE: antioxidant response element; BAX: Bcl-2 associated X protein; BDNF: brain-derived neurotrophic factor; CamKII: Ca2+/calmodulin-dependent protein kinase; Casp 3: caspase 3; Casp 9: caspase 9; CC: cerebral cortex; CDK5: cyclin dependent kinase 5; CRE: cAMP response element; CREB: cAMP response element-binding protein; D2R: dopamine D2 receptor; DA: dopamine; eNOS: endothelial nitric oxide synthase; EphA4: Eph receptor A4; ERK1/2: extracellular signal-regulated kinases 1 and 2; FYN: tyrosine-protein kinase Fyn; GABAAR: gamma-aminobutyric acid type A receptor; GKAP: guanylate kinase-associated protein; GluN2B: NMDAR subunit 2B; Grin2b: glutamate ionotropic receptor NMDA type subunit 2B gene; GSK3β: glycogen synthase kinase-3 β; IκBa: NF-kappa-B inhibitor alpha; IKK: IκB kinase; IL: interleukin; iNOS: inducible nitric oxide synthase; KA: kainic acid; Ket: ketamine; m1AchR: m1-type muscarinic acetylcholine receptor; MEF2D: myocyte enhancer factor 2D; MEK: mitogen-activated protein kinase kinase; Meth: methamphetamine; mTOR: mechanistic target of rapamycin; mTORC1: mTOR complex 1; mTORC2: mTOR complex 2; MyD88: myeloid differentiation primary response protein; NF-κB: nuclear factor-kappa B; NMDAR: N-methyl-D-aspartate receptor; NO: nitric oxide; NRF2: nuclear factor E2 related factor 2; PDK1: phosphoinositide-dependent protein kinase-1; PI3K: phosphoinositide 3-kinase; PSD95: postsynaptic density protein 95; RE: response element; Rheb: GTP-binding protein Rheb; Rhy: rhynchophylline; SE: status epilepticus; Shank: SH3 and multiple ankyrin repeat domains protein; TLR: toll-like receptors; TNFα: tumor necrosis factor α; TrkB: tropomyosin or tyrosine receptor kinase B; TSC1/2: tuberous sclerosis complex 1/2; VGCC: voltage-gated calcium channel; VGKC: voltage-gated potassium channel.
Paper: Cellular Effects of Rhynchophylline and Relevance to Sleep Regulation. Maria Neus Ballester Roig, et al. Clocks Sleep. 2021 Jun;3(2):0-0. PMC8293156, F2
Pathway figure: Cellular Effects of Rhynchophylline and Relevance to Sleep Regulation
